MNXR143555: phenanthrene 9,10-monooxygenase

Reaction: NADH (MNXM10) + H(+) (MNXM1) + phenanthrene (MNXM3689) + O2 (MNXM735438) = (9R,10S)-9,10-epoxy-9,10-dihydrophenanthrene (MNXM739735) + NAD(+) (MNXM8) + H2O (WATER)
Mass and charge balanced.
EC numbers: 1.14.13.-

The same reaction in each source database:
- KEGG R05653 (phenanthrene 9,10-monooxygenase): Phenanthrene + Oxygen + NADH + H+ <=> Phenanthrene-9,10-oxide + H2O + NAD+
- ModelSEED rxn03925 (phenanthrene 9,10-monooxygenase; R05653): NADH + O2 + H+ + Phenanthrene = H2O + NAD + Phenanthrene-9,10-oxide
